# mir-143
Type: microRNA
Organism: Homo sapiens
Identifier: URS0000008A99_9606

Curated causal relations that act on it:
- KLF2 (Krueppel-like factor 2) up-regulates the quantity of mir-143 (microRNA) by transcriptional regulation.
  Evidence (PMID 25477897; Homo sapiens): Overexpression of miR-155 leads to the activation of the PI3K-Akt pathway through negative regulation of Src Homology 2 domain-containing Inositol-5-Phosphatase (SHIP1).